Automatic matches of the figure's words to Homo sapiens gene names (unchecked): ALAD, HADHA, PLAT, SARDH, DECR1

Caption: (A) Gene clusters containing the sulfoacetaldehyde reductases IsfD (in Chromohalobacter salexigens), TauF (in Bifidobacterium kashiwanohense) and SarD (in Bilophila wadsworthia). (B) Schematic diagram showing two bacterial taurine nitrogen assimilation pathways relying on different sulfoacetaldehyde reductase isozymes. The pathway in C. salexigens relies on IsfD (red), while the putative pathway in B. kashiwanohense relies on TauF (green). (C) Schematic diagram showing the taurine dissimilation pathway in B. wadsworthia.
Paper: Identification and characterization of a new sulfoacetaldehyde reductase from the human gut bacterium Bifidobacterium kashiwanohense . Yan Zhou, et al. Biosci Rep. 2019 Jun 28;39(6):BSR20190715. PMC6616044, F1
Pathway figure: Identification and characterization of a new sulfoacetaldehyde reductase from the human gut bacterium Bifidobacterium kashiwanohense
